A lipid-related gene of Saccharomyces cerevisiae S288c (LIPID MAPS Proteome Database).

EC Number: 3.5.1.-
Catalytic Activity: NAD(+) + an acetylprotein = nicotinamide + O- acetyl-ADP-ribose + a protein. {ECO:0000255 PROSITE- ProRule:PRU00236}.
Cofactor: Name=Zn(2+); Xref=ChEBI:CHEBI:29105; Evidence={ECO:0000250}; Note=Binds 1 zinc ion per subunit. {ECO:0000250};
Function: NAD-dependent histone deacetylase, which contributes together with HST4 to histone H3 'Lys-56' deacetylation, regulation of telomeric silencing, proper cell cycle progression, DNA damage control, DNA recombination, and genomic maintenance. {ECO:0000269 PubMed:10841563, ECO:0000269 PubMed:16487579, ECO:0000269 PubMed:16815704, ECO:0000269 PubMed:17106263}.
Similarity: Belongs to the sirtuin family. Class I subfamily. {ECO:0000305}.
Similarity: Contains 1 deacetylase sirtuin-type domain. {ECO:0000255 PROSITE-ProRule:PRU00236}.
Subcellular Location: Cytoplasm. Nucleus.
KEGG pathways: Metabolic pathways; Nicotinate and nicotinamide metabolism
GO function: DNA binding (ISS); hydrolase activity (IEA); metal ion binding (IEA); NAD+ binding (IEA)
GO process: chromatin silencing at telomere (IGI); histone deacetylation (IMP); short-chain fatty acid metabolic process (IMP); transcription, DNA-templated (IEA)
GO component: cytoplasm (IEA); nucleus (IC)
Domains: DHS-like NAD/FAD-binding domain; Sirtuin family; Sirtuin family, catalytic core domain; Sirtuin family, catalytic core small domain

Together, these records describe HST3, Hst3p (Saccharomyces cerevisiae S288c).